Thiamine diphosphate biosynthesis in Crocosphaera subtropica (strain ATCC 51142 / BH68) (Cyanothece sp. (strain ATCC 51142))

Class: Cofactor biosynthesis

Member: Phosphomethylpyrimidine synthase, gene thiC (cce_3025), UniProt B1WW40, EC 4.1.99.17
  5-amino-1-(5-phospho-beta-D-ribosyl)imidazole + S-adenosyl-L-methionine = 4-amino-2-methyl-5-(phosphooxymethyl)pyrimidine + CO + 5'-deoxyadenosine + formate + L-methionine + 3 H(+) [RHEA:24840]
  Cofactors: [4Fe-4S] cluster
  Function: Catalyzes the synthesis of the hydroxymethylpyrimidine phosphate (HMP-P) moiety of thiamine from aminoimidazole ribotide (AIR) in a radical S-adenosyl-L-methionine (SAM)-dependent reaction.
  Evidence for the pathway: by sequence model
